TRANSPORTER
Organism: Homo sapiens
Source: DGIdb, category

Members (755):
- A2M, AAAS, ABCA1, ABCA10, ABCA12, ABCA13, ABCA2, ABCA3, ABCA4, ABCA5, ABCA6, ABCA7, ABCA8, ABCA9, ABCB1, ABCB10, ABCB11, ABCB4, ABCB5, ABCB6, ABCB7, ABCB8, ABCB9, ABCC1, ABCC10, ABCC11, ABCC12, ABCC2, ABCC3, ABCC4, ABCC5, ABCC6, ABCC8, ABCC9, ABCD1, ABCD2, ABCD3, ABCD4, ABCE1, ABCF1, ABCF2, ABCF3, ABCG1, ABCG2, ABCG4, ABCG5, ABCG8, ACE2, ACTN2, ADAM10
- ADAM17, ADGRV1, ADIPOQ, AKT1, AKT2, ALB, ANK1, ANK2, ANKH, ANO10, ANO3, ANO5, ANO6, ANXA5, AP1S1, APCS, AQP2, AQP3, AQP5, ARHGEF11, ARL6IP5, ARV1, ASPH, ASPSCR1, ATF4, ATG16L1, ATG5, ATP13A2, ATP13A4, ATP1A2, ATP1A3, ATP2A2, ATP6AP2, ATP6V0A4, ATP6V1E1, ATP7A, ATP7B, ATP8B1, BCAP31, BCAT2, BCS1L, BEST1, BSG, BSND, C1QBP, C2CD5, C6, C8A, CA4, CACNG2
- CAMK2D, CASQ1, CAV1, CAV3, CD151, CD36, CD81, CDH17, CELSR1, CETP, CFTR, CHRNB1, CHRND, CHRNE, CHRNG, CLCN1, CLCN3, CLCN4, CLCN5, CLCN7, CLDN1, CLDN16, CLDN19, CLDN3, CLDN4, CLIC2, CLIC5, CLN3, CLRN1, CLTRN, CNGA1, CNGA3, CNGB1, CNNM1, CNNM2, CNNM3, CNNM4, CNTN2, COCH, COQ8A, COQ8B, COQ9, COX4I2, COX5A, CSTB, CTNS, CUBN, CUTC, CYBA, CYBB
- DAG1, DDX3X, DENND3, DENND4C, DMD, DMTN, DNM2, DPP10, DPP6, DUOX1, DUOX2, DUX4, DYSF, EI24, EIF4A3, EIF4ENIF1, EMB, EMC1, EPB41, ERLIN1, ERLIN2, ESRRB, FGF21, FGF23, FHIT, FLNA, FLNB, FLNC, FLVCR1, FLVCR2, FOLR1, FXN, G6PC1, G6PC3, GAMT, GATM, GET3, GHSR, GJA3, GJA8, GJB1, GJB2, GJB3, GLE1, GNAS, GNAT3, GNB1, GPR143, GPR37L1, GRAMD1A
- GRAMD1B, GRAMD1C, GRIA3, GRM1, GSDME, GUCY2D, HAMP, HAP1, HAX1, HCN4, HEPACAM, HGSNAT, HIF1A, HMGN3, HSPA5, INSR, IRAG2, ITGA6, ITPR1, KCNH1, KCNJ10, KCNJ13, KCNJ2, KCNJ5, KCNJ6, KCNQ4, KCNT1, KCNV2, KISS1R, KL, LAMP2, LAPTM4B, LCAT, LGALS9, LHFPL5, LHFPL6, LIN7A, LIN7B, LIN7C, LMBRD1, LNPEP, LRP2, LRRC8A, LYVE1, MAGI2, MAGT1, MAP2K3, MAPK15, MAPK8IP1, MARVELD2
- MC4R, MCOLN1, MCU, MFN2, MFSD10, MFSD12, MFSD2A, MFSD2B, MFSD4B, MFSD5, MFSD8, MICU1, MLC1, MMGT1, MPC1, MPV17, MRS2, MT-CO1, MT-CO2, MT-CO3, MTCH1, MTCH2, MYMK, MYO1C, NALCN, NDFIP1, NEK9, NHERF1, NIPA1, NIPA2, NIPAL1, NIPAL4, NKAIN2, NOTCH1, NOX1, NPC1, NPC1L1, NPC2, NPHS2, NR4A3, NRXN1, NUP107, NUP155, NUP188, NUP205, NUP214, NUP62, NUP93, OAZ1, OCA2
- OCLN, OPA1, OPN1LW, ORAI1, OSBP, OSBPL10, OSBPL5, OSBPL8, OSTM1, PALS1, PDX1, PDYN, PEA15, PEX1, PEX10, PEX12, PEX13, PEX14, PEX16, PEX19, PEX2, PEX26, PEX3, PEX6, PEX7, PGAP2, PHIP, PICK1, PIEZO1, PIEZO2, PIK3C2A, PJVK, PKD1, PKD1L1, PKD2, PLN, PM20D1, PMP22, POGLUT2, PON1, PORCN, PPP2R3C, PRELID1, PRELID3A, PRF1, PRKAA1, PRKAA2, PRKCB, PRKCZ, PRNP
- PRPH2, PRRT2, PSAP, PSEN1, PSEN2, PTCH1, PTGDS, RAB10, RAB13, RAB35, RAB8A, RALBP1, RANBP2, RCN3, RFT1, RHAG, RHBG, RHCG, RHO, RHOQ, RSC1A1, SCO1, SEC14L1, SEC16A, SEC23A, SEC31A, SEC61A1, SEC63, SFXN2, SFXN3, SFXN4, SFXN5, SGK1, SGK2, SGK3, SLC10A1, SLC10A2, SLC10A4, SLC11A1, SLC11A2, SLC12A1, SLC12A2, SLC12A4, SLC12A6, SLC12A8, SLC13A2, SLC13A3, SLC13A5, SLC14A1, SLC14A2
- SLC15A2, SLC16A1, SLC16A10, SLC16A11, SLC16A12, SLC16A13, SLC16A14, SLC16A2, SLC16A3, SLC16A4, SLC16A5, SLC16A6, SLC16A7, SLC16A8, SLC16A9, SLC17A3, SLC17A4, SLC17A5, SLC17A6, SLC17A7, SLC17A8, SLC17A9, SLC18A1, SLC18A2, SLC18A3, SLC18B1, SLC19A1, SLC19A2, SLC19A3, SLC1A1, SLC1A2, SLC1A3, SLC1A4, SLC1A5, SLC1A6, SLC1A7, SLC20A1, SLC20A2, SLC22A1, SLC22A12, SLC22A13, SLC22A14, SLC22A15, SLC22A16, SLC22A2, SLC22A20P, SLC22A3, SLC22A31, SLC22A4, SLC22A5
- SLC22A9, SLC23A1, SLC23A2, SLC23A3, SLC24A1, SLC24A4, SLC24A5, SLC25A1, SLC25A12, SLC25A13, SLC25A15, SLC25A17, SLC25A19, SLC25A2, SLC25A20, SLC25A22, SLC25A26, SLC25A27, SLC25A28, SLC25A29, SLC25A3, SLC25A30, SLC25A32, SLC25A33, SLC25A36, SLC25A37, SLC25A38, SLC25A39, SLC25A42, SLC25A46, SLC25A47, SLC26A1, SLC26A11, SLC26A2, SLC26A3, SLC26A4, SLC26A5, SLC26A6, SLC26A7, SLC26A8, SLC26A9, SLC27A1, SLC27A4, SLC27A6, SLC28A2, SLC28A3, SLC29A1, SLC29A2, SLC29A3, SLC29A4
- SLC2A1, SLC2A10, SLC2A11, SLC2A12, SLC2A14, SLC2A2, SLC2A3, SLC2A4, SLC2A5, SLC2A6, SLC2A7, SLC2A8, SLC2A9, SLC30A1, SLC30A10, SLC30A2, SLC30A3, SLC30A4, SLC30A5, SLC30A6, SLC30A7, SLC30A8, SLC30A9, SLC31A1, SLC32A1, SLC33A1, SLC34A1, SLC34A2, SLC34A3, SLC35A1, SLC35A2, SLC35A3, SLC35A4, SLC35A5, SLC35B1, SLC35B2, SLC35B3, SLC35B4, SLC35C1, SLC35C2, SLC35D1, SLC35D2, SLC35E1, SLC35E2A, SLC35E2B, SLC35E3, SLC35E4, SLC35F1, SLC35F2, SLC35F3
- SLC35F4, SLC35F5, SLC35F6, SLC35G1, SLC36A1, SLC36A2, SLC36A3, SLC36A4, SLC38A1, SLC38A10, SLC38A11, SLC38A2, SLC38A3, SLC38A4, SLC38A5, SLC38A6, SLC38A7, SLC38A8, SLC38A9, SLC39A1, SLC39A10, SLC39A11, SLC39A12, SLC39A13, SLC39A14, SLC39A2, SLC39A3, SLC39A4, SLC39A5, SLC39A6, SLC39A7, SLC39A8, SLC39A9, SLC3A1, SLC3A2, SLC40A1, SLC41A1, SLC41A2, SLC43A1, SLC43A2, SLC43A3, SLC44A1, SLC44A2, SLC44A3, SLC44A4, SLC44A5, SLC45A1, SLC45A2, SLC46A1, SLC46A2
- SLC46A3, SLC47A1, SLC47A2, SLC48A1, SLC49A4, SLC4A1, SLC4A10, SLC4A11, SLC4A4, SLC4A5, SLC50A1, SLC51A, SLC51B, SLC52A1, SLC52A2, SLC52A3, SLC5A1, SLC5A10, SLC5A12, SLC5A2, SLC5A5, SLC5A6, SLC5A7, SLC5A8, SLC66A1, SLC67A1, SLC6A1, SLC6A11, SLC6A12, SLC6A13, SLC6A14, SLC6A15, SLC6A16, SLC6A17, SLC6A18, SLC6A19, SLC6A2, SLC6A20, SLC6A3, SLC6A4, SLC6A5, SLC6A6, SLC6A7, SLC6A8, SLC6A9, SLC7A1, SLC7A10, SLC7A11, SLC7A14, SLC7A2
- SLC7A3, SLC7A4, SLC7A5, SLC7A5P1, SLC7A5P2, SLC7A6, SLC7A7, SLC7A8, SLC7A9, SLC9A1, SLC9A3, SLC9A6, SLC9A9, SLCO1A2, SLCO1B1, SLCO1B3, SLCO1B7, SLCO1C1, SLCO2A1, SLCO2B1, SLCO3A1, SLCO4A1, SLCO4C1, SLCO5A1, SLCO6A1, SLURP1, SNCA, SON, SORT1, SPNS1, SPNS2, SPNS3, SPTBN2, SRP72, STARD5, STEAP3, STIM1, STOM, STRA6, SVOPL, SYNGR3, SYP, SYT1, TAP1, TAP2, TAPBP, TAPBPL, TAX1BP3, TBC1D13, TBC1D4
- TENT4B, TEX14, TFR2, TFRC, TM4SF20, TM9SF2, TMC1, TMC6, TMC8, TMCO1, TMCO3, TMEM106B, TMEM165, TMEM175, TMEM184A, TMEM184B, TMEM184C, TMEM38B, TMEM67, TMEM70, TMIE, TMTC3, TOR1A, TP53, TPR, TRDN, TRIAP1, TRPC3, TRPC6, TRPM4, TRPM6, TRPM7, TSPAN12, TSPAN7, TUSC3, UCP1, UCP2, UCP3, UNC93B1, UPK3A, VAPB, VCP, VEGFC, VMA12, WDR72, WFS1, XK, XKR3, XKRX, YRDC
- ZBTB14, ZDHHC9, ZIC2, ZMPSTE24, ZNF202